Acot11, acyl-CoA thioesterase 11 (Mus musculus)
===============================================

Lipid-related gene in the LIPID MAPS Proteome Database (LMP002328). Gene ID 329910. UniProt Q543P6.

Synonyms: 1110020M10Rik; 2010309H15Rik; AW060409; BFIT; BFIT1; Thea; Them1; mKIAA0707
Map Location: 4 C7 4
Similarity: Contains START domain.
GO function: lipid binding (IEA)
GO component: extracellular vesicular exosome (IEA)
Domains: HotDog domain; START-like domain; START_lipid-bd_dom; Thioesterase superfamily